Caption: Composite network presentation of the response to BPDE in normal fibroblasts. A PPI network was created with genes whose expression changed significantly and were annotated with functions most affected by BPDE exposure, namely those related to the cell cycle, DNA repair and stress–response as described in Materials and Methods. Nodes (genes) colored green were downregulated by one or more doses of BPDE; red were upregulated and yellow displayed complex regulation. Lighter colors did not fulfill the 2-fold change criteria but were identified as significant by SAM. Gray diamond-shaped nodes were identified as being involved in signaling by western blot analysis.
Paper: Benzo[a]pyrene diol epoxide stimulates an inflammatory response in normal human lung fibroblasts through a p53 and JNK mediated pathway. Kristian Dreij, et al. Carcinogenesis. 2010 Jun;31(6):1149-1157. PMC2878364, Fig. 6
Pathway figure: Composite network presentation of the response to BPDE in normal fibroblasts
